Text mining of the figure suggests these Homo sapiens genes: PIN1, CCND1, STAT3, CTNNB1

Caption: Roles of Pin1 in virus infection. (A) In HIV, the Ser16-Pro17 motif of the capsid protein is phosphorylated by ERK2. Pin1 specifically binds the motif and rearranges the capsid structure to release HIV RNA. Pin1 inhibits expression of catalytic polypeptide A3G to prevent incorrect coding of HIV cDNA during reverse transcription. Pin1 binds to the Ser57-Pro motif of integrase after its phosphorylation by the cellular kinase JNK, thus enhancing the stability of the integrase and promoting integration of HIV cDNA into the host cell DNA. (B) The viral protein NS5A/NS5B contains multiple phosphorylated Ser/Thr-Pro motifs. Interaction of overexpressed Pin1 with NS5A/NS5B increases HCV RNA replication and enhances HCV infection. (C) BALF5 is a key enzyme that regulates EBV DNA replication. Pin1 binds to the Thr178-Pro motif of BALF5 and actively regulates EBV DNA replication by regulating the conformation of the enzyme. Pin1 can also promote proliferation of EBV-infected nasopharyngeal carcinoma cells by upregulating expression of cyclin D1. (D) Viral oncoprotein Tax plays an important role in cell proliferation and viral replication. In HTLV-1-infected cells, Tax activates the RB/E2F pathway to increase expression of Pin1, which maintains the stability of Tax. Pin1 binds to the Ser160-Pro motif of Tax after its phosphorylation by mitotic kinase, which enhances the ability of Tax to directly bind IKKγ, activate NF-κB signaling, and finally promote cell proliferation and tumor occurrence. (E) In HPV-infected cells, overexpression of Pin1 causes NF-κB nuclear retention and activation of STAT3. Viral protein E2 can target and enhance the activity of Pin1 to increase the likelihood of cancer caused by HPV infection. (F) The viral protein HBx is a trans-activator of liver cancer. HBx activates cyclin D1 and the signaling pathway Wnt/β-catenin. Pin1 binds to the Ser41-Pro motif of HBx, which stabilizes the activity of HBx and induces overexpression of cyclin D1 and β-catenin, thus promoting liver cancer in HBV infection.
Paper: Roles of peptidyl-prolyl isomerase Pin1 in disease pathogenesis. Jingyi Li, et al. Theranostics. 2021;11(7):3348-3358. PMC7847688, F3
Pathway figure: Roles of Pin1 in virus infection
